Pathway: glycine biosynthesis
Organism: Onion yellows phytoplasma (strain OY-M)

Class: Amino-acid biosynthesis

Sub-pathway: glycine from L-serine
Step 1 of 1: Serine hydroxymethyltransferase, gene glyA (PAM_181), UniProt Q6YR37, EC 2.1.2.1
  (6R)-5,10-methylene-5,6,7,8-tetrahydrofolate + glycine + H2O = (6S)-5,6,7,8-tetrahydrofolate + L-serine [RHEA:15481]
  Cofactors: pyridoxal 5'-phosphate
  Location: Cytoplasm
  Function: Catalyzes the reversible interconversion of serine and glycine with tetrahydrofolate (THF) serving as the one-carbon carrier. This reaction serves as the major source of one-carbon groups required for the biosynthesis of purines, thymidylate, methionine, and other important biomolecules. Also exhibits THF-independent aldolase activity toward beta-hydroxyamino acids, producing glycine and aldehydes, via a retro-aldol mechanism.
  Evidence for the pathway: by sequence model
